Curated chemical-gene interactions, Comparative Toxicogenomics Database
Organism: Rattus norvegicus

The compound affects the expression of:
- Gfap (PMID 8670008)

Effects on cell and tissue processes:
- the compound results in decreased positive regulation of multicellular organism growth (PMID 8670008)

Compound: trimethyllead (MeSH C039474)
